Source: MetaCyc pathway diagram

Processes:
1. (R)-S-lactoylglutathione <=> methylglyoxal + glutathione
   catalysed by: GloA; GloA (needs or is activated by Zn2+); Glo1 (needs or is activated by Zn2+)
2. methylglyoxal + NADPH + H+ => NADP+ + (S)-lactaldehyde
   catalysed by: methylglyoxal reductase (NADPH-dependent) (needs or is activated by glutathione, L-dithiothreitol, 2-mercaptoethanol) (inhibited by Zn2+, Ni2+, p-chloromercuribenzoate, Co2+, Cu2+)
3. NAD+ + H2O + (S)-lactaldehyde => (S)-lactate + NADH + 2 H+
   catalysed by: L-lactaldehyde dehydrogenase; lactaldehyde dehydrogenase (inhibited by N-ethylmaleimide, iodoacetamide); NAD(P)+ L-lactaldehyde dehydrogenase; NAD+-dependent L-lactaldehyde dehydrogenase; AldA (needs or is activated by a sulfhydryl group) (inhibited by Cu2+, iodoacetate, NADH, (S)-lactaldehyde); Caur_2283; YulA
4. (S)-lactate + an electron-transfer quinone [plasma membrane] => an electron-transfer quinol [plasma membrane] + pyruvate
   catalysed by: LldD [plasma membrane] (needs or is activated by FMN [plasma membrane], a phospholipid [plasma membrane]) (inhibited by 2-hydroxy-3-butynoate [plasma membrane])
5. NADPH + methylglyoxal + H+ => NADP+ + acetol
   catalysed by: aldehyde reductase (chloroplastic) [chloroplast]; aldehyde reductase; aldose reductase; YqhD; aldo-keto reductase family 4 member C9 [chloroplast]; aldo-keto reductase family 4 member C8; aldehyde reductase (chloroplastic)
6. acetol + NADH + H+ <=> NAD+ + (S)-propane-1,2-diol
   catalysed by: GldA; aldose reductase
7. (R)-S-lactoylglutathione + H2O <=> H+ + glutathione + (R)-lactate
   catalysed by: Glo2 [cytoplasm] (needs or is activated by Zn2+ [cytoplasm]); YeiG; GloC (needs or is activated by Zn2+) (inhibited by Cu2+); GloB (needs or is activated by Zn2+) (inhibited by Cu2+)
8. (R)-lactate + UQ [plasma membrane] => UQH2 [plasma membrane] + pyruvate
   catalysed by: Dld [plasma membrane] (needs or is activated by a phospholipid [plasma membrane], FAD [plasma membrane]) (inhibited by 2-hydroxy-3-butynoate [plasma membrane], oxalate [plasma membrane], oxamate [plasma membrane])

The pathway described above is: superpathway of methylglyoxal degradation

Identifier: METHGLYUT-PWY
